MNXR120409: reaction in the MetaNetX namespace

Reaction: a 5-taurinomethyluridine in tRNA (MNXM1101026) + a 7,8-dihydrofolate (MNXM1101092) + GDP (MNXM1103285) + a reduced two electron carrier (MNXM36) + phosphate (MNXM9) = GTP (MNXM1103553) + a 5,10-methylenetetrahydrofolate (MNXM162297) + taurine (MNXM282) + Acceptor (MNXM8975) + tRNA uridine (MNXM96319) + H2O (WATER)
Not balanced or not checked.
Compounds:
- a 5-taurinomethyluridine in tRNA (MNXM1101026; metacycM:tRNA-containing-5-taurinomethyluridine), C12H16N3O15P2S*2, charge -3, SMILES [*]OP(=O)([O-])OC[C@H]1O[C@@H](N2C=C(NCCCS(=O)(=O)[O-])C(=O)NC2=O)[C@H](O)[C@@H]1OP(=O)([O-])O[*]
- a 7,8-dihydrofolate (MNXM1101092; metacycM:DIHYDROFOLATE-GLU-N), C19H19N7O5*, charge -1, SMILES [*]C(=O)CC[C@H](NC(=O)C1=CC=C(NCC2=NC3=C(N=C(N)NC3=O)NC2)C=C1)C(=O)[O-]
- GDP (MNXM1103285; chebi:58189), C10H12N5O11P2, charge -3, SMILES NC1=NC2=C(N=CN2[C@@H]2O[C@H](COP(=O)([O-])OP(=O)([O-])[O-])[C@@H](O)[C@H]2O)C(=O)N1
- a reduced two electron carrier (MNXM36; metacycM:Donor-H2), H4*, charge 0, SMILES [H][*]([H])([H])[H]
- phosphate (MNXM9; chebi:43474), HO4P, charge -2, SMILES [H]OP(=O)([O-])[O-]
- GTP (MNXM1103553; chebi:37565), C10H12N5O14P3, charge -4, SMILES NC1=NC2=C(N=CN2[C@@H]2O[C@H](COP(=O)([O-])OP(=O)([O-])OP(=O)([O-])[O-])[C@@H](O)[C@H]2O)C(=O)N1
- a 5,10-methylenetetrahydrofolate (MNXM162297; metacycM:METHYLENE-THF-GLU-N), C20H21N7O5*, charge -1, SMILES [*]C(=O)CC[C@H](NC(=O)C1=CC=C(N2C[C@H]3CNC4=C(C(=O)NC(N)=N4)N3C2)C=C1)C(=O)[O-]
- taurine (MNXM282; chebi:507393), C2H7NO3S, charge 0, SMILES [NH3+]CCS(=O)(=O)[O-]
- Acceptor (MNXM8975; keggC:C00028)
- tRNA uridine (MNXM96319; keggC:C00868), C19H29N2O21P3*2, charge 0, SMILES [*][C@@H]1O[C@H](COP(=O)(O)O[C@H]2[C@@H](O)[C@H](N3C=CC(=O)NC3=O)O[C@@H]2COP(=O)(O)O[C@H]2[C@@H](O)[C@H]([*])O[C@@H]2COP(=O)(O)O)[C@@H](O)[C@H]1O
- H2O (WATER; mnx:WATER), H2O, charge 0, SMILES [H]O[H]

The same reaction in each source database:
- MetaCyc RXN-16822: a uridine in tRNA + GTP + taurine + H2O + a 5,10-methylenetetrahydrofolate + an oxidized electron carrier => a 5-taurinomethyluridine in tRNA + GDP + phosphate + a 7,8-dihydrofolate + 2 H+ + a reduced two electron carrier
